Pathway figure: CO beneficial effects in cystic fibrosis (CF)
Paper: Targeting the Heme Oxygenase 1/Carbon Monoxide Pathway to Resolve Lung Hyper-Inflammation and Restore a Regulated Immune Response in Cystic Fibrosis. Caterina Di Pietro, et al. Front Pharmacol. 2020;11:1059. PMC7372134, Figure 5

Caption: CO beneficial effects in cystic fibrosis (CF). CO may have several beneficial effects in CF. In addition to transcriptional induction of HO-1, CO helps to rebalance ion transport in bronchial epithelial cells by modulating the activity of BKCa channels, ENaC, and, possibly, CFTR. It has direct bactericidal activity and also primes the macrophages. It thus improves the host defense mechanisms by modulating autophagy, phagocytosis, the inflammasome, and immunometabolic responses. CO reduces cellular oxidative stress and improves cell survival by activating/inducing NO, GSH, NADPH, HO-1, PI3K/AKT, and Nrf2. CO also decreases hyper-inflammation by increasing levels of anti-inflammatory mediators, HO-1 and SPMs.
